Calcifediol
Danio rerio, Comparative Toxicogenomics Database, MeSH D002112

Calcifediol results in increased activity of protein:
- vdra (PMID 17997857)
